microRNA: mmu-miR-26a-5p
Species: Rattus norvegicus
Database: miRTarBase
Content: experimentally tested microRNA to target interactions; genes are those of the organism named

Repressed targets with strong evidence (2):
- Ccn2 (cellular communication network factor 2): Luciferase reporter assay, qRT-PCR, Western blot; PMID 23254997
- Col1a1 (collagen type I alpha 1 chain): Luciferase reporter assay, qRT-PCR, Western blot (site GGAAGCUUGGUCCUCUUGCUUGAA); PMID 23254997
